Pathway figure: Schematic diagram depicting the proposed role of bone morphogenetic protein (BMP) signaling pathway, HJV, HFE, and TFR2 in iron sensing and hepcidin regulation in the liver
Paper: Molecular Mechanisms of Hepcidin Regulation: Implications for the Anemia of CKD. Jodie L. Babitt, et al. Am J Kidney Dis. ;55(4):726-741. PMC2905036, F2
Possible Homo sapiens genes, matched automatically to the figure's text: BMP6, TFR2, HFE, TMPRSS6, HJV, SMAD5, SMAD1, SMAD4

Caption: Schematic diagram depicting the proposed role of bone morphogenetic protein (BMP) signaling pathway, HJV, HFE, and TFR2 in iron sensing and hepcidin regulation in the liver. In response to iron, bone morphogenetic protein 6 (BMP6) binds to the BMP co-receptor hemojuvelin (HJV) as part of the BMP6/HJV/BMPR complex on the hepatocyte membrane to activate the SMAD1/5/8 pathway. Activated SMAD complexes bind directly to BMP responsive elements (BMP-REs) on the hepcidin promoter to induce hepcidin transcription. Holotransferrin (TF-Fe) competes for HFE binding to transferrin receptor 1 (TFR1), causing HFE displacement to form a complex with TFR2 and TF-Fe to induce hepcidin expression, possibly through an interaction with the BMP6-HJV-SMAD signaling pathway and/or alternative signaling pathways such as the ERK1/2 pathway. In the setting of iron deficiency, the serine protease TMPRSS6 inhibits hepcidin expression by cleaving membrane-bound HJV to form soluble HJV, thereby inhibiting downstream SMAD signaling by loss of membrane-bound HJV and sequestration of BMP6 ligand. Abbreviations: BMPR, BMP receptor, TF, transferrin.
